Kinetic measurements of one enzymatic reaction
Homo sapiens: alcohol dehydrogenase (EC 1.1.1.1), ADH1C (P00326). Source: Specificity of human alcohol dehydrogenase 1C*2 (gamma2gamma2) for steroids and simulation of the uncompetitive inhibition of ethanol metabolism (PMID 12604203).
  - forward direction; tissue liver; rate law Michaelis-Menten; recombinant; pH 7.3, 37 °C; kcat/Km(3beta-Hydroxy-5beta-pregnane-20-one) 3.3e+04 M^-1 s^-1, Km(3beta-Hydroxy-5beta-pregnane-20-one) 2.7e-05 M, kcat 0.96 s^-1, concentration(NAD+) 0.0005 M
  - reverse direction; tissue liver; rate law Michaelis-Menten; recombinant; pH 7.3, 37 °C; kcat/Km(5beta-Pregnane-3,20-dione) 6100 M^-1 s^-1, kcat 0.022 s^-1, concentration(NADH) 0.00015 M, Km(5beta-Pregnane-3,20-dione) 3.6e-06 M

Reaction: NAD+ + 3beta-Hydroxy-5beta-pregnane-20-one <-> NADH + H+ + 5beta-Pregnane-3,20-dione (SABIO-RK)